PdxQ regulon
Paracoccus denitrificans PD1222, RegPrecise 3

Biological process: Pyridoxine/pyridoxal homeostasis
Effector: Pyridoxal-5-phosphate
Regulator family: GntR/MocR
Regulator locus tag: Pden_4833
Regulog: PdxQ - Rhodobacterales
Regulator type: Transcription factor
Size: 1 genes in 1 operons
Method: comparative genomics reconstruction; positions are relative to the first gene's start codon

Regulated operons:
- pdxO2. Site: AACTGGACCAT-(13)-AACTGGACATT-(4)-ACCAGCCAGAC at -114 (score 12.6). Genes: pdxO2 (Pden_4832): Pyridoxamine 5'-phosphate oxidase-related, FMN-binding.
